IDH3B (isocitrate dehydrogenase 3 (NAD+) beta)
Signalling relations curated in SPIKE. Organism: Homo sapiens.

- Upstream: MYC activates (+) IDH3B by transcription regulation. MYC putative target genes [Zeller 2006, PMID 17093053]
- Interacts with: ATXN2 (IP) [PMID 16713569]; PRMT1 (Y2H) [PMID 17145710]; IDH3G (IP) [PMID 16713569]; RAB35 (IP) [PMID 16713569]; IDH3A (IP) [PMID 16713569]; PHLDA3 (Y2H) [PMID 17145710]